Protein complexes predicted from mass spectrometry experiments, hu.MAP 3.0, confidence level 6 of 6 (1 is the highest)
Organism: Homo sapiens

Complex 13884.1: MCCD1, PDSS1, PDSS2, ACAD9, MTRF1L
Complex 13885.1: PPIL2, DAPK2
Complex 13886.1: SSTR5, VSIG4
Complex 13887.1: GREB1, URGCP
Complex 13888.1: HAAO, MTAP, SPATA20
Complex 13889.1: ATG2B, WDR45
Complex 13890.1: GPBP1, Q9BQ83, DENND2D
Complex 13891.1: PPIC, LY9
Complex 13892.1: LHFPL4, RBP7
Complex 13893.1: LHCGR, PITPNB, PITPNA, HSDL1
Complex 13894.1: TARBP1, SLA2
Complex 13895.1: C3orf49, TSPYL2
Complex 13896.1: CYP26A1, POPDC1, KCNS3, KCNQ5, SUCO
Complex 13897.1: WDR91, WFDC2, WDR81
Complex 13898.1: TMEM94, RGS9BP, OR4N2
Complex 13899.1: GRXCR1, FBXO25, MTERF1, PNPO, SCIN
Complex 13900.1: TRIP4, ASCC3, ASCC1, FAM3D, ALKBH3, ASCC2
Complex 13901.1: POTEI, RNASE3, IL36R, COXFA4L2
Complex 13902.1: EPHA3, UNC5B, MARCHF1, ZNRF3, TMEM98
Complex 13903.1: SNAI3, TJP2
Complex 13904.1: ARPC1B, ARPC2, ARPC3, ARPC5, RALA, ARPC4, ACTR3, ACTR2, CHURC1, ARPC1A, ACTR3B, ABCG2
Complex 13905.1: ENOSF1, SNX20
Complex 13906.1: BACH1, MAFG, MAFK, HMMR, KRT18, NFE2L1, NFE2L2, RTL6, CYP4V2, FBXO22, BACH2, CALCOCO1, MAFF, NFE2L3
Complex 13907.1: CREG1, RASAL1, AGA, PCP4, ARSF, SH2D3A
Complex 13908.1: PABPN1L, CCDC69, PMPCB, NPPB, SPINK2, GCHFR, DEFB1, PMPCA, ODAPH, MEI1, KCNV2, NUDT8
Complex 13909.1: NPEPPS, LRRC8E, LRRC8B, LRRC8D, LRRC8C
Complex 13910.1: RTP2, TMEM270, LDAF1
Complex 13911.1: PRDX2, KRTAP13-2
Complex 13912.1: PDCD1, SLC25A28, SLC25A23
Complex 13913.1: WDR47, NMS, KIF24, GLIS2
Complex 13914.1: GABBR2, EPHB3, CEACAM21, LIPH
Complex 13915.1: CISD3, LRFN4, HTR3D
Complex 13916.1: CLUH, MCEE
Complex 13917.1: GPC4, FGF1, FGF4, FGF2, CD44, IL7R, SDC1, SDC4, SDC2, GPC1, HADHA, GPC3, HADHB, AMPD2, DHRS2, CEACAM7, MPV17L2, EGFLAM, USF3, KLHL7, TMEFF1, HBEGF, MTNAP1, OPN3, SYNDIG1, METTL8, EDA2R, PRDM10, GMEB2, ALK, IRAK3, GPC6, GMEB1
Complex 13918.1: F5H2R2, CGN
Complex 13919.1: PPP1R1A, SPEM1, TNN
Complex 13920.1: WDR27, COBLL1, CNTRL, RBMXL3, GOLGA1, PACSIN1, THG1L, PACSIN3, PACSIN2, ADAM18
Complex 13921.1: B7ZAQ6, ALG10, SYPL2, MFSD12, TLCD4
Complex 13922.1: LIPC, ATP4A, TTC7A
Complex 13923.1: CHL1, ANK1, ANK3, MAPK8IP2, TTLL4, RAPGEF5, AHSP, MAPK8IP3, MAPK8IP1
